Organism: Homo sapiens
Source: HTRIdb
Content: experimentally verified transcription factor binding to human genes, grouped by technique and paper

Electrophoretic Mobility Shift Assay, PMID 10406964 (1):
- CLU (clusterin)

Electrophoretic Mobility Shift Assay, PMID 10816578 (1):
IVL

Electrophoretic Mobility Shift Assay, PMID 11234878 (1):
- PLAUR (plasminogen activator, urokinase receptor)

Electrophoretic Mobility Shift Assay, PMID 19487245 (1):
UGT2B15

Transcription factor: FOSL2 (FOS like 2, AP-1 transcription factor subunit)
